SF3A3
Organism: Homo sapiens
Identifier: Q12874
Protein name: Splicing factor 3A subunit 3

Regulation collected from pathway and interaction resources:
- AR (Androgen receptor) regulates transcription of SF3A3 [HTRIdb; PMID 20610535]
- Binding partners, no direction known: ADAP1 [HPRD, SPIKE; PMID 12565890, 16189514]; CCDC85B [HPRD, SPIKE; PMID 16189514]; SF3A1 [BioGRID, DIP, HINT, HPRD, IntAct, Lit-BM-17, SPIKE; PMID 11533230, 8022796, 17098193, 29360106, 29361316, 30315277, 30975767, 32494006, 33243851, 33961781, 35271311, 36797247, 37165190, 38196034, 38658629, 38778104, 22365833, 30021884, 16189514]; SF3A2 [HINT, SPIKE; PMID 29360106, 35271311, 17332742]; SMNDC1 [HINT, IntAct, SPIKE; PMID 17353931, 33961781]; SNRPA1 [DIP, HINT; PMID 8211112, 29360106, 33961781, 35271311]; WBP4 [DOMINO, SPIKE; PMID 16055720]

Intercellular roles and location: intracellular